Candidate Homo sapiens genes, from OCR of the figure and alias matching: AQP11, AQP7, AQP9, AQP3, INS, MAG
Candidate Mus musculus genes, from OCR of the figure and alias matching: Aqp11, Aqp7, Tag, Aqp9, Aqp3, Mag

Caption: Aquaporins network in the induction of metabolic disease. Schematic representation of the likely interaction of AQPs between adipocytes and hepatocytes in the context of insulin resistance and type-2 diabetes. The black arrows highlight the major interaction between adipocytes and hepatocytes during lipolysis of TG stores. Glycerol is trafficked between adipocytes and hepatocytes with the help of AQP7 and AQP9, respectively. Hepatic glycerol of adipose tissue origin can enter gluconeogenesis or de novo lipogenesis together with FFA to yield hepatic MAG, DAG and TAG. Obesity leads to mitochondrial dysfunction with the subsequent oxidative stress accumulation in form of H2O2. This is likely driven into the ER through AQP11, promoting the creation of a stress-promoting-stress circle (Red arrows). Conversely, AQP11 displays beneficial effects in adipocytes, where its overexpression leads to a decrease of the ER stress caused by lipid overload by promoting the efflux of H2O2 from the ER itself. We hypothesize that a similar protective mechanism could be mirrored in hepatocytes (Green arrow). The light blue arrows denote the novel branch of the insulin signaling pathway in hepatocytes, which involves AQP3 for its modulation. The insulin signaling from the PI3K/AKT branch brings to the inhibition of the gluconeogenesis in physiologic conditions. Accumulation of DAG in the cytoplasm of hepatocytes due to increased uptake of glycerol and FFA inhibits the signaling cascade at the level of PI3K/AKT with the subsequent up-regulation of the gluconeogenesis, increasing blood glucose levels. (For interpretation of the references to colour in this figure legend, the reader is referred to the Web version of this article.)
Paper: Aquaporins in insulin resistance and diabetes: More than channels!. Mauro Galli, et al. Redox Biol. 2021 Aug;44:102027. PMC8182305, F2
Pathway figure: Aquaporins in insulin resistance and diabetes: More than channels!
